cis-1,2-Dichloroethene (cpd04169) in ModelSEED biochemistry

formula C2H2Cl2, charge 0, mass 96.0; SMILES Cl/C=C\Cl; InChIKey KFUSEUYYWQURPO-UPHRSURJSA-N

Synonyms: (Z)-1,2-dichloroethene; (Z)-1,2-dichloroethylene; cis-1,2-DCE; DCE; cis-1,2-dichloroethylene; cis-Acetylene dichloride; cis-dichloroethylene; dichloroethene

KEGG C06792; MetaCyc DICHLOROETHENE; ChEBI 28805

Formed in:
- H+ + TCE <=> Cl- + cis-1,2-Dichloroethene (rxn03792, EC 1.97.1.8)
- Cl- + Chloroethylene => H+ + cis-1,2-Dichloroethene (rxn03794, EC 1.97.1.-)
- TCE + Donor-H2 <=> H+ + Cl- + cis-1,2-Dichloroethene + Acceptor (rxn27278, EC 1.21.99.5, 1.21.99.M1)
- H+ + TCE + Donor-H2 <=> Cl- + cis-1,2-Dichloroethene + Sulfur-Acceptors (rxn56439)
Consumed in:
- cis-1,2-Dichloroethene + Donor-H2 <=> H+ + Cl- + Chloroethylene + Acceptor (rxn19450, EC 1.97.1.-)
- H+ + cis-1,2-Dichloroethene + Donor-H2 <=> Cl- + Chloroethylene + Sulfur-Acceptors (rxn56440)